# NRL (neural retina leucine zipper)

Organism: Homo sapiens
Source: TRRUST v2
Content: regulatory links found by sentence-based text mining and checked by hand

Activated targets (1):
- NR2E3 (nuclear receptor subfamily 2 group E member 3): PMID 18294621

Repressed targets (2):
- RHO (rhodopsin): PMID 15277472, 11477108, 12566383
- RBP3 (retinol binding protein 3): PMID 15277472

Targets, direction not stated (1):
- PDE6B (phosphodiesterase 6B): PMID 12566383
